Organism: Mus musculus (Mouse)

Member: Lactosylceramide 4-alpha-galactosyltransferase, gene A4galt, UniProt Q67BJ4, EC 2.4.1.228
  a beta-D-Gal-(1->4)-beta-D-Glc-(1<->1)-Cer(d18:1(4E)) + UDP-alpha-D-galactose => a globoside Gb3Cer (d18:1(4E)) + UDP + H(+) [RHEA:11924]
  a beta-D-Gal-(1<->1')-ceramide + UDP-alpha-D-galactose => alpha-D-Gal-(1->4)-beta-D-Gal-(1<->1')-Cer + UDP + H(+) [RHEA:60044]
  a globoside Gb4Cer (d18:1(4E)) + UDP-alpha-D-galactose => a globoside NOR1 (d18:1(4E)) + UDP + H(+) [RHEA:48284]
  a beta-D-galactosyl-(1<->1')-N-acylsphing-4-enine + UDP-alpha-D-galactose => alpha-D-Gal-(1->4)-beta-D-Gal-(1<->1')-Cer(d18:1(4E)) + UDP + H(+) [RHEA:60060]
  a neolactoside nLc4Cer + UDP-alpha-D-galactose => a neolactoside IV(4)-alpha-Gal-nLc4Cer + UDP + H(+) [RHEA:84923]
  a neolactoside nLc4Cer(d18:1(4E)) + UDP-alpha-D-galactose => a neolactoside IV(4)-alpha-Gal-nLc4Cer(d18:1(4E)) + UDP + H(+) [RHEA:86959]
  Location: Golgi apparatus membrane; Single-pass type II membrane protein
  Evidence for the pathway: by similarity
Member: Beta-1,4 N-acetylgalactosaminyltransferase 2, gene B4galnt2, UniProt Q09199, EC 2.4.1.-
  an N-acetyl-alpha-neuraminyl-(2->3)-beta-D-galactosyl derivative + UDP-N-acetyl-alpha-D-galactosamine => an N-acetyl-beta-D-galactosaminyl-(1->4)-[N-acetyl-alpha-neuraminyl-(2->3)]-beta-D-galactosyl derivative + UDP + H(+) [RHEA:81947] PMID:7515051
  a 3-O-{alpha-Neu5Ac-(2->3)-beta-D-Gal-(1->3)-[alpha-Neu5Ac-(2->6)]-alpha-D-GalNAc}-L-seryl-[protein] + UDP-N-acetyl-alpha-D-galactosamine => a 3-O-{[alpha-Neu5Ac-(2->3)]-beta-D-GalNAc-(1->4)-beta-D-Gal-(1->3)-[alpha-Neu5Ac-(2->6)]-alpha-D-GalNAc}-L-seryl-[protein] + UDP + H(+) [RHEA:81955]
  a 3-O-{alpha-Neu5Ac-(2->3)-beta-D-Gal-(1->3)-[alpha-Neu5Ac-(2->6)]-alpha-D-GalNAc}-L-threonyl-[protein] + UDP-N-acetyl-alpha-D-galactosamine => a 3-O-{[alpha-Neu5Ac-(2->3)]-beta-D-GalNAc-(1->4)-beta-D-Gal-(1->3)-[alpha-Neu5Ac-(2->6)]-alpha-D-GalNAc}-L-threonyl-[protein] + UDP + H(+) [RHEA:81971]
  a neolactoside IV(3)-alpha-NeuAc-nLc4Cer + UDP-N-acetyl-alpha-D-galactosamine => a neolactoside IV(4)-GalNAc,IV(3)-alpha-NeuAc-nLc4Cer + UDP + H(+) [RHEA:82011]
  Location: Golgi apparatus, trans-Golgi network membrane; Single-pass type II membrane protein
  Evidence for the pathway: by similarity
Member: Beta-1,4-galactosyltransferase 1, gene B4galt1, UniProt P15535, EC 2.4.1.-, 2.4.1.38, 2.4.1.22, 2.4.1.90, 2.4.1.275
  D-glucose + UDP-alpha-D-galactose => lactose + UDP + H(+) [RHEA:12404]
  an N-acetyl-beta-D-glucosaminyl derivative + UDP-alpha-D-galactose => a beta-D-galactosyl-(1->4)-N-acetyl-beta-D-glucosaminyl derivative + UDP + H(+) [RHEA:22932]
  N-acetyl-D-glucosamine + UDP-alpha-D-galactose => beta-D-galactosyl-(1->4)-N-acetyl-D-glucosamine + UDP + H(+) [RHEA:17745]
  a beta-D-GlcNAc-(1->3)-beta-D-Gal-(1->4)-beta-D-Glc-(1<->1)-Cer(d18:1(4E)) + UDP-alpha-D-galactose => a neolactoside nLc4Cer(d18:1(4E)) + UDP + H(+) [RHEA:31499]
  a beta-D-glucosylceramide + UDP-alpha-D-galactose => a beta-D-galactosyl-(1->4)-beta-D-glucosyl-(1<->1)-ceramide + UDP + H(+) [RHEA:62552]
  a neolactoside IV(3)-beta-GlcNAc-nLc4Cer + UDP-alpha-D-galactose => a neolactoside nLc6Cer + UDP + H(+) [RHEA:62548]
  an N(4)-{beta-D-GlcNAc-(1->2)-alpha-D-Man-(1->3)-[beta-D-GlcNAc-(1->4)]-[beta-D-Gal-(1->4)-beta-D-GlcNAc-(1->2)-alpha-D-Man-(1->6)]-beta-D-Man-(1->4)-beta-D-GlcNAc-(1->4)-[alpha-L-Fuc-(1->6)]-beta-D-GlcNAc}-L-asparaginyl-[protein] + UDP-alpha-D-galactose => an N(4)-{beta-D-Gal-(1->4)-beta-D-GlcNAc-(1->2)-alpha-D-Man-(1->3)-[beta-D-GlcNAc-(1->4)]-[beta-D-Gal-(1->4)-beta-D-GlcNAc-(1->2)-alpha-D-Man-(1->6)]-beta-D-Man-(1->4)-beta-D-GlcNAc-(1->4)-[alpha-L-Fuc-(1->6)]-beta-D-GlcNAc}-L-asparaginyl-[protein] + UDP + H(+) [RHEA:83935]
  an N(4)-{beta-D-GlcNAc-(1->2)-alpha-D-Man-(1->3)-[beta-D-Gal-(1->4)-beta-D-GlcNAc-(1->2)-alpha-D-Man-(1->6)]-beta-D-Man-(1->4)-beta-D-GlcNAc-(1->4)-[alpha-L-Fuc-(1->6)]-beta-D-GlcNAc}-L-asparaginyl-[protein] + UDP-alpha-D-galactose => an N(4)-{beta-D-Gal-(1->4)-beta-D-GlcNAc-(1->2)-alpha-D-Man-(1->3)-[beta-D-Gal-(1->4)-beta-D-GlcNAc-(1->2)-alpha-D-Man-(1->6)]-beta-D-Man-(1->4)-beta-D-GlcNAc-(1->4)-[alpha-L-Fuc-(1->6)]-beta-D-GlcNAc}-L-asparaginyl-[protein] + UDP + H(+) [RHEA:83939]
  an N(4)-{beta-D-GlcNAc-(1->2)-alpha-D-Man-(1->3)-[beta-D-GlcNAc-(1->4)]-[beta-D-GlcNAc-(1->2)-alpha-D-Man-(1->6)]-beta-D-Man-(1->4)-beta-D-GlcNAc-(1->4)-[alpha-L-Fuc-(1->6)]-beta-D-GlcNAc}-L-asparaginyl-[protein] + UDP-alpha-D-galactose => an N(4)-{beta-D-Gal-(1->4)-beta-D-GlcNAc-(1->2)-alpha-D-Man-(1->3)-[beta-D-GlcNAc-(1->4)]-[beta-D-GlcNAc-(1->2)-alpha-D-Man-(1->6)]-beta-D-Man-(1->4)-beta-D-GlcNAc-(1->4)-[alpha-L-Fuc-(1->6)]-beta-D-GlcNAc}-L-asparaginyl-[protein] + UDP + H(+) [RHEA:83955]
  an N(4)-{beta-D-GlcNAc-(1->2)-alpha-D-Man-(1->3)-[beta-D-GlcNAc-(1->2)-alpha-D-Man-(1->6)]-beta-D-Man-(1->4)-beta-D-GlcNAc-(1->4)-[alpha-L-Fuc-(1->6)]-beta-D-GlcNAc}-L-asparaginyl-[protein] + UDP-alpha-D-galactose => an N(4)-{beta-D-Gal-(1->4)-beta-D-GlcNAc-(1->2)-alpha-D-Man-(1->3)-[beta-D-GlcNAc-(1->2)-alpha-D-Man-(1->6)]-beta-D-Man-(1->4)-beta-D-GlcNAc-(1->4)-[alpha-L-Fuc-(1->6)]-beta-D-GlcNAc}-L-asparaginyl-[protein] + UDP + H(+) [RHEA:83959]
  an N(4)-{beta-D-GlcNAc-(1->2)-alpha-D-Man-(1->3)-[beta-D-GlcNAc-(1->2)-alpha-D-Man-(1->6)]-beta-D-Man-(1->4)-beta-D-GlcNAc-(1->4)-[alpha-L-Fuc-(1->6)]-beta-D-GlcNAc}-L-asparaginyl-[protein] + UDP-alpha-D-galactose => an N(4)-{beta-D-GlcNAc-(1->2)-alpha-D-Man-(1->3)-[beta-D-Gal-(1->4)-beta-D-GlcNAc-(1->2)-alpha-D-Man-(1->6)]-beta-D-Man-(1->4)-beta-D-GlcNAc-(1->4)-[alpha-L-Fuc-(1->6)]-beta-D-GlcNAc}-L-asparaginyl-[protein] + UDP + H(+) [RHEA:83963]
  N(4)-{beta-D-GlcNAc-(1->2)-alpha-D-Man-(1->3)-[beta-D-GlcNAc-(1->2)-alpha-D-Man-(1->6)]-beta-D-Man-(1->4)-beta-D-GlcNAc-(1->4)-beta-D-GlcNAc}-L-asparaginyl-[protein] + UDP-alpha-D-galactose => an N(4)-{beta-D-Gal-(1->4)-beta-D-GlcNAc-(1->2)-alpha-D-Man-(1->3)-[beta-D-GlcNAc-(1->2)-alpha-D-Man-(1->6)]-beta-D-Man-(1->4)-beta-D-GlcNAc-(1->4)-beta-D-GlcNAc}-L-asparaginyl-[protein] + UDP + H(+) [RHEA:83975]
  an N(4)-{beta-D-GlcNAc-(1->2)-alpha-D-Man-(1->3)-[alpha-Neu5Ac-(2->6)-beta-D-Gal-(1->4)-beta-D-GlcNAc-(1->2)-alpha-D-Man-(1->6)]-beta-D-Man-(1->4)-beta-D-GlcNAc-(1->4)-[alpha-L-Fuc-(1->6)]-beta-D-GlcNAc}-L-asparaginyl-[protein] + UDP-alpha-D-galactose => an N(4)-{beta-D-Gal-(1->4)-beta-D-GlcNAc-(1->2)-alpha-D-Man-(1->3)-[alpha-Neu5Ac-(2->6)-beta-D-Gal-(1->4)-beta-D-GlcNAc-(1->2)-alpha-D-Man-(1->6)]-beta-D-Man-(1->4)-beta-D-GlcNAc-(1->4)-[alpha-L-Fuc-(1->6)]-beta-D-GlcNAc}-L-asparaginyl-[protein] + UDP + H(+) [RHEA:85259]
  an N(4)-{beta-D-GlcNAc-(1->2)-alpha-D-Man-(1->3)-[alpha-Neu5Ac-(2->3)-beta-D-Gal-(1->4)-beta-D-GlcNAc-(1->2)-alpha-D-Man-(1->6)]-beta-D-Man-(1->4)-beta-D-GlcNAc-(1->4)-[alpha-L-Fuc-(1->6)]-beta-D-GlcNAc}-L-asparaginyl-[protein] + UDP-alpha-D-galactose => an N(4)-{beta-D-Gal-(1->4)-beta-D-GlcNAc-(1->2)-alpha-D-Man-(1->3)-[alpha-Neu5Ac-(2->3)-beta-D-Gal-(1->4)-beta-D-GlcNAc-(1->2)-alpha-D-Man-(1->6)]-beta-D-Man-(1->4)-beta-D-GlcNAc-(1->4)-[alpha-L-Fuc-(1->6)]-beta-D-GlcNAc}-L-asparaginyl-[protein] + UDP + H(+) [RHEA:85291]
  an N(4)-{alpha-Neu5Ac-(2->3)-beta-D-Gal-(1->4)-beta-D-GlcNAc-(1->2)-alpha-D-Man-(1->3)-[beta-D-GlcNAc-(1->2)-alpha-D-Man-(1->6)]-beta-D-Man-(1->4)-beta-D-GlcNAc-(1->4)-[alpha-L-Fuc-(1->6)]-beta-D-GlcNAc}-L-asparaginyl-[protein] + UDP-alpha-D-galactose => an N(4)-{alpha-Neu5Ac-(2->3)-beta-D-Gal-(1->4)-beta-D-GlcNAc-(1->2)-alpha-D-Man-(1->3)-[beta-D-Gal-(1->4)-beta-D-GlcNAc-(1->2)-alpha-D-Man-(1->6)]-beta-D-Man-(1->4)-beta-D-GlcNAc-(1->4)-[alpha-L-Fuc-(1->6)]-beta-D-GlcNAc}-L-asparaginyl-[protein] + UDP + H(+) [RHEA:85271]
  an N(4)-{beta-D-GlcNAc-(1->2)-alpha-D-Man-(1->3)-[beta-D-GlcNAc-(1->4)]-[alpha-Neu5Ac-(2->6)-beta-D-Gal-(1->4)-beta-D-GlcNAc-(1->2)-alpha-D-Man-(1->6)]-beta-D-Man-(1->4)-beta-D-GlcNAc-(1->4)-[alpha-L-Fuc-(1->6)]-beta-D-GlcNAc}-L-asparaginyl-[protein] + UDP-alpha-D-galactose => an N(4)-{beta-D-Gal-(1->4)-beta-D-GlcNAc-(1->2)-alpha-D-Man-(1->3)-[beta-D-GlcNAc-(1->4)]-[alpha-Neu5Ac-(2->6)-beta-D-Gal-(1->4)-beta-D-GlcNAc-(1->2)-alpha-D-Man-(1->6)]-beta-D-Man-(1->4)-beta-D-GlcNAc-(1->4)-[alpha-L-Fuc-(1->6)]-beta-D-GlcNAc}-L-asparaginyl-[protein] + UDP + H(+) [RHEA:85399]
  an N(4)-{beta-D-GlcNAc-(1->2)-alpha-D-Man-(1->3)-[beta-D-GlcNAc-(1->4)]-[alpha-Neu5Ac-(2->3)-beta-D-Gal-(1->4)-beta-D-GlcNAc-(1->2)-alpha-D-Man-(1->6)]-beta-D-Man-(1->4)-beta-D-GlcNAc-(1->4)-[alpha-L-Fuc-(1->6)]-beta-D-GlcNAc}-L-asparaginyl-[protein] + UDP-alpha-D-galactose => an N(4)-{beta-D-Gal-(1->4)-beta-D-GlcNAc-(1->2)-alpha-D-Man-(1->3)-[beta-D-GlcNAc-(1->4)]-[alpha-Neu5Ac-(2->3)-beta-D-Gal-(1->4)-beta-D-GlcNAc-(1->2)-alpha-D-Man-(1->6)]-beta-D-Man-(1->4)-beta-D-GlcNAc-(1->4)-[alpha-L-Fuc-(1->6)]-beta-D-GlcNAc}-L-asparaginyl-[protein] + UDP + H(+) [RHEA:85387]
  an N(4)-{alpha-Neu5Ac-(2->3)-beta-D-Gal-(1->4)-beta-D-GlcNAc-(1->2)-alpha-D-Man-(1->3)-[beta-D-GlcNAc-(1->4)]-[beta-D-GlcNAc-(1->2)-alpha-D-Man-(1->6)]-beta-D-Man-(1->4)-beta-D-GlcNAc-(1->4)-[alpha-L-Fuc-(1->6)]-beta-D-GlcNAc}-L-asparaginyl-[protein] + UDP-alpha-D-galactose => an N(4)-{alpha-Neu5Ac-(2->3)-beta-D-Gal-(1->4)-beta-D-GlcNAc-(1->2)-alpha-D-Man-(1->3)-[beta-D-GlcNAc-(1->4)]-[beta-D-Gal-(1->4)-beta-D-GlcNAc-(1->2)-alpha-D-Man-(1->6)]-beta-D-Man-(1->4)-beta-D-GlcNAc-(1->4)-[alpha-L-Fuc-(1->6)]-beta-D-GlcNAc}-L-asparaginyl-[protein] + UDP + H(+) [RHEA:85391]
  N(4)-{beta-D-GlcNAc-(1->2)-alpha-D-Man-(1->3)-[alpha-D-Man-(1->3)-[alpha-D-Man-(1->6)]-alpha-D-Man-(1->6)]-beta-D-Man-(1->4)-beta-D-GlcNAc-(1->4)-beta-D-GlcNAc}-L-asparaginyl-[protein] + UDP-alpha-D-galactose => N(4)-{beta-D-Gal-(1->4)-beta-D-GlcNAc-(1->2)-alpha-D-Man-(1->3)-[alpha-D-Man-(1->3)-[alpha-D-Man-(1->6)]-alpha-D-Man-(1->6)]-beta-D-Man-(1->4)-beta-D-GlcNAc-(1->4)-beta-D-GlcNAc}-L-asparaginyl-[protein] + UDP + H(+) [RHEA:84127]
  an N(4)-{beta-D-GlcNAc-(1->2)-alpha-D-Man-(1->3)-[beta-D-GlcNAc-(1->4)]-[alpha-Neu5Ac-(2->3)-beta-D-Gal-(1->4)-beta-D-GlcNAc-(1->2)-alpha-D-Man-(1->6)]-beta-D-Man-(1->4)-beta-D-GlcNAc-(1->4)-beta-D-GlcNAc}-L-asparaginyl-[protein] + UDP-alpha-D-galactose => an N(4)-{beta-D-Gal-(1->4)-beta-D-GlcNAc-(1->2)-alpha-D-Man-(1->3)-[beta-D-GlcNAc-(1->4)]-[alpha-Neu5Ac-(2->3)-beta-D-Gal-(1->4)-beta-D-GlcNAc-(1->2)-alpha-D-Man-(1->6)]-beta-D-Man-(1->4)-beta-D-GlcNAc-(1->4)-beta-D-GlcNAc}-L-asparaginyl-[protein] + UDP + H(+) [RHEA:85227]
  an N(4)-{beta-D-GlcNAc-(1->2)-alpha-D-Man-(1->3)-[beta-D-GlcNAc-(1->4)]-[alpha-Neu5Ac-(2->6)-beta-D-Gal-(1->4)-beta-D-GlcNAc-(1->2)-alpha-D-Man-(1->6)]-beta-D-Man-(1->4)-beta-D-GlcNAc-(1->4)-beta-D-GlcNAc}-L-asparaginyl-[protein] + UDP-alpha-D-galactose => an N(4)-{beta-D-Gal-(1->4)-beta-D-GlcNAc-(1->2)-alpha-D-Man-(1->3)-[beta-D-GlcNAc-(1->4)]-[alpha-Neu5Ac-(2->6)-beta-D-Gal-(1->4)-beta-D-GlcNAc-(1->2)-alpha-D-Man-(1->6)]-beta-D-Man-(1->4)-beta-D-GlcNAc-(1->4)-beta-D-GlcNAc}-L-asparaginyl-[protein] + UDP + H(+) [RHEA:85155]
  an N(4)-{alpha-Neu5Ac-(2->6)-beta-D-Gal-(1->4)-beta-D-GlcNAc-(1->2)-alpha-D-Man-(1->3)-[beta-D-GlcNAc-(1->4)]-[beta-D-GlcNAc-(1->2)-alpha-D-Man-(1->6)]-beta-D-Man-(1->4)-beta-D-GlcNAc-(1->4)-beta-D-GlcNAc}-L-asparaginyl-[protein] + UDP-alpha-D-galactose => an N(4)-{alpha-Neu5Ac-(2->6)-beta-D-Gal-(1->4)-beta-D-GlcNAc-(1->2)-alpha-D-Man-(1->3)-[beta-D-GlcNAc-(1->4)]-[beta-D-Gal-(1->4)-beta-D-GlcNAc-(1->2)-alpha-D-Man-(1->6)]-beta-D-Man-(1->4)-beta-D-GlcNAc-(1->4)-beta-D-GlcNAc}-L-asparaginyl-[protein] + UDP + H(+) [RHEA:85151]
  an N(4)-{beta-D-Gal-(1->4)-beta-D-GlcNAc-(1->2)-alpha-D-Man-(1->3)-[beta-D-GlcNAc-(1->4)]-[beta-D-GlcNAc-(1->2)-alpha-D-Man-(1->6)]-beta-D-Man-(1->4)-beta-D-GlcNAc-(1->4)-beta-D-GlcNAc}-L-asparaginyl-[protein] + UDP-alpha-D-galactose => an N(4)-{beta-D-Gal-(1->4)-beta-D-GlcNAc-(1->2)-alpha-D-Man-(1->3)-[beta-D-GlcNAc-(1->4)]-[beta-D-Gal-(1->4)-beta-D-GlcNAc-(1->2)-alpha-D-Man-(1->6)]-beta-D-Man-(1->4)-beta-D-GlcNAc-(1->4)-beta-D-GlcNAc}-L-asparaginyl-[protein] + UDP + H(+) [RHEA:85471]
  an N(4)-{alpha-Neu5Ac-(2->3)-beta-D-Gal-(1->4)-beta-D-GlcNAc-(1->2)-alpha-D-Man-(1->3)-[beta-D-GlcNAc-(1->4)]-[beta-D-GlcNAc-(1->2)-alpha-D-Man-(1->6)]-beta-D-Man-(1->4)-beta-D-GlcNAc-(1->4)-beta-D-GlcNAc}-L-asparaginyl-[protein] + UDP-alpha-D-galactose => an N(4)-{alpha-Neu5Ac-(2->3)-beta-D-Gal-(1->4)-beta-D-GlcNAc-(1->2)-alpha-D-Man-(1->3)-[beta-D-GlcNAc-(1->4)]-[beta-D-Gal-(1->4)-beta-D-GlcNAc-(1->2)-alpha-D-Man-(1->6)]-beta-D-Man-(1->4)-beta-D-GlcNAc-(1->4)-beta-D-GlcNAc}-L-asparaginyl-[protein] + UDP + H(+) [RHEA:85223]
  an N(4)-{beta-D-GlcNAc-(1->2)-alpha-D-Man-(1->3)-[alpha-D-Man-(1->6)]-beta-D-Man-(1->4)-beta-D-GlcNAc-(1->4)-beta-D-GlcNAc}-L-asparaginyl-[protein] + UDP-alpha-D-galactose => an N(4)-{beta-D-Gal-(1->4)-beta-D-GlcNAc-(1->2)-alpha-D-Man-(1->3)-[alpha-D-Man-(1->6)]-beta-D-Man-(1->4)-beta-D-GlcNAc-(1->4)-beta-D-GlcNAc}-L-asparaginyl-[protein] + UDP + H(+) [RHEA:84131]
  N(4)-{beta-D-GlcNAc-(1->2)-alpha-D-Man-(1->3)-[beta-D-GlcNAc-(1->2)-alpha-D-Man-(1->6)]-beta-D-Man-(1->4)-beta-D-GlcNAc-(1->4)-beta-D-GlcNAc}-L-asparaginyl-[protein] + UDP-alpha-D-galactose => an N(4)-{beta-D-GlcNAc-(1->2)-alpha-D-Man-(1->3)-[beta-D-Gal-(1->4)-beta-D-GlcNAc-(1->2)-alpha-D-Man-(1->6)]-beta-D-Man-(1->4)-beta-D-GlcNAc-(1->4)-beta-D-GlcNAc}-L-asparaginyl-[protein] + UDP + H(+) [RHEA:83979]
  an N(4)-{beta-D-GlcNAc-(1->2)-alpha-D-Man-(1->3)-[beta-D-Gal-(1->4)-beta-D-GlcNAc-(1->2)-alpha-D-Man-(1->6)]-beta-D-Man-(1->4)-beta-D-GlcNAc-(1->4)-beta-D-GlcNAc}-L-asparaginyl-[protein] + UDP-alpha-D-galactose => an N(4)-{beta-D-Gal-(1->4)-beta-D-GlcNAc-(1->2)-alpha-D-Man-(1->3)-[beta-D-Gal-(1->4)-beta-D-GlcNAc-(1->2)-alpha-D-Man-(1->6)]-beta-D-Man-(1->4)-beta-D-GlcNAc-(1->4)-beta-D-GlcNAc}-L-asparaginyl-[protein] + UDP + H(+) [RHEA:83983]
  Cofactors: Mn(2+)
  Location: Golgi apparatus, Golgi stack membrane; Single-pass type II membrane protein. [Isoform Long]: Golgi apparatus, Golgi stack membrane; Single-pass type II membrane protein. Cell membrane; Single-pass type II membrane protein. Cell surface. Cell projection, filopodium. [Isoform Short]: Golgi apparatus, Golgi stack membrane; Single-pass type II membrane protein. [Processed beta-1,4-galactosyltransferase 1]: Secreted
  Evidence for the pathway: by similarity
Member: Beta-1,4-galactosyltransferase 4, gene B4galt4, UniProt Q9JJ04, EC 2.4.1.-, 2.4.1.275, 2.4.1.90
  N-acetyl-D-glucosamine + UDP-alpha-D-galactose => beta-D-galactosyl-(1->4)-N-acetyl-D-glucosamine + UDP + H(+) [RHEA:17745]
  a beta-D-GlcNAc-(1->3)-beta-D-Gal-(1->4)-beta-D-Glc-(1<->1)-Cer(d18:1(4E)) + UDP-alpha-D-galactose => a neolactoside nLc4Cer(d18:1(4E)) + UDP + H(+) [RHEA:31499]
  3-O-{beta-D-galactosyl-(1->3)-[6-O-sulfo-N-acetyl-beta-D-glucosaminyl-(1->6)]-N-acetyl-alpha-D-galactosaminyl}-L-seryl-[protein] + UDP-alpha-D-galactose => 3-O-{beta-D-galactosyl-(1->3)-[beta-D-galactosyl-(1->4)-6-O-sulfo-N-acetyl-beta-D-glucosaminyl-(1->6)]-N-acetyl-alpha-D-galactosaminyl}-L-seryl-[protein] + UDP + H(+) [RHEA:67948]
  3-O-{beta-D-galactosyl-(1->3)-[6-O-sulfo-N-acetyl-beta-D-glucosaminyl-(1->6)]-N-acetyl-alpha-D-galactosaminyl}-L-threonyl-[protein] + UDP-alpha-D-galactose => 3-O-{beta-D-galactosyl-(1->3)-[beta-D-galactosyl-(1->4)-6-O-sulfo-N-acetyl-beta-D-glucosaminyl-(1->6)]-N-acetyl-alpha-D-galactosaminyl}-L-threonyl-[protein] + UDP + H(+) [RHEA:67872]
  an N(4)-{6-O-sulfo-beta-D-GlcNAc-(1->2)-alpha-D-Man-(1->3)-[beta-D-GlcNAc-(1->2)-alpha-D-Man-(1->6)]-beta-D-Man-(1->4)-beta-D-GlcNAc-(1->4)-beta-D-GlcNAc}-L--asparaginyl-[protein] + 2 UDP-alpha-D-galactose => an N(4)-{beta-D-Gal-(1->4)-6-O-sulfo-beta-D-GlcNAc-(1->2)-alpha-D-Man-(1->3)-[beta-D-Gal-(1->4)-beta-D-GlcNAc-(1->2)-alpha-D-Man-(1->6)]-beta-D-Man-(1->4)-beta-D-GlcNAc-(1->4)-beta-D-GlcNAc}-L-asparaginyl-[protein] + 2 UDP + 2 H(+) [RHEA:84279]
  Cofactors: Mn(2+)
  Location: Golgi apparatus membrane; Single-pass type II membrane protein. Secreted
  Evidence for the pathway: by similarity
Member: 4-galactosyl-N-acetylglucosaminide 3-alpha-L-fucosyltransferase 9, gene Fut9, UniProt O88819, EC 2.4.1.152
  a beta-D-galactosyl-(1->4)-N-acetyl-beta-D-glucosaminyl derivative + GDP-beta-L-fucose => a beta-D-galactosyl-(1->4)-[alpha-L-fucosyl-(1->3)]-N-acetyl-beta-D-glucosaminyl derivative + GDP + H(+) [RHEA:14257] PMID:12626397, PMID:15121843, PMID:16973732, PMID:22645129, PMID:9756916
  an alpha-Neu5Ac-(2->3)-beta-D-Gal-(1->4)-beta-D-GlcNAc-(1->3)-beta-D-Gal-(1->4)-beta-D-GlcNAc derivative + GDP-beta-L-fucose => an alpha-Neu5Ac-(2->3)-beta-D-Gal-(1->4)-beta-D-GlcNAc-(1->3)-beta-D-Gal-(1->4)-[alpha-L-Fuc-(1->3)]-beta-D-GlcNAc derivative + GDP + H(+) [RHEA:68044]
  alpha-N-glycoloylneuraminosyl-(2->3)-beta-D-galactosyl-(1->4)-N-acetyl-beta-D-glucosaminyl-(1->3)-beta-D-galactosyl-(1->4)-N-acetyl-beta-D-glucosaminyl-(1->3)-beta-D-galactosyl-(1->4)-beta-D-glucosyl-(1<->1')-ceramide + GDP-beta-L-fucose => alpha-N-glycoloylneuraminosyl-(2->3)-beta-D-galactosyl-(1->4)-N-acetyl-beta-D-glucosaminyl-(1->3)-beta-D-galactosyl-(1->4)-[alpha-L-fucosyl-(1->3)]-N-acetyl-beta-D-glucosaminyl-(1->3)-beta-D-galactosyl-(1->4)-beta-D-glucosyl-(1<->1')-ceramide + GDP + H(+) [RHEA:48388] PMID:12626397
  alpha-D-galactosyl-(1->3)-beta-D-galactosyl-(1->4)-N-acetyl-beta-D-glucosaminyl-(1->3)-beta-D-galactosyl-(1->4)-beta-D-glucosyl-(1<->1')-ceramide + GDP-beta-L-fucose => a neolactoside IV(3)-alpha-Gal,III(3)-alpha-Fuc-nLc4Cer + GDP + H(+) [RHEA:48380] PMID:12626397, PMID:16973732
  a neolactoside nLc4Cer + GDP-beta-L-fucose => a neolactoside III(3)-alpha-Fuc-nLc4Cer + GDP + H(+) [RHEA:48376] PMID:12626397, PMID:16973732
  an N-acetyl-alpha-neuraminyl-(2->3)-beta-D-galactosyl-(1->4)-N-acetyl-beta-D-glucosaminyl derivative + GDP-beta-L-fucose => an alpha-Neu5Ac-(2->3)-beta-D-Gal-(1->4)-[alpha-L-Fuc-(1->3)]-beta-D-GlcNAc derivative + GDP + H(+) [RHEA:56076]
  beta-D-Gal-(1->4)-beta-D-GlcNAc-(1->3)-beta-D-Gal-(1->4)-D-Glc + GDP-beta-L-fucose => beta-D-Gal-(1->4)-[alpha-L-Fuc-(1->3)]-beta-D-GlcNAc-(1->3)-beta-D-Gal-(1->4)-D-Glc + GDP + H(+) [RHEA:77187]
  an alpha-L-Fuc-(1->2)-beta-D-Gal-(1->4)-beta-D-GlcNAc derivative + GDP-beta-L-fucose => an alpha-L-Fuc-(1->2)-beta-D-Gal-(1->4)-[alpha-L-Fuc-(1->3)]-beta-D-GlcNAc derivative + GDP + H(+) [RHEA:77191]
  Regulation: Activated by Mn2+.
  Location: Golgi apparatus, trans-Golgi network membrane; Single-pass type II membrane protein. Golgi apparatus membrane
  Function: Catalyzes alpha(1->3) linkage of fucosyl moiety transferred from GDP-beta-L-fucose to N-acetyl glucosamine (GlcNAc) within type 2 lactosamine (LacNAc, beta-D-Gal-(1->4)-beta-D-GlcNAc-) glycan attached to glycolipids and N- or O-linked glycoproteins. Fucosylates distal type 2 LacNAc and its fucosylated (H-type 2 LacNAc) and sialylated (sialyl-type 2 LacNAc) derivatives to form Lewis x (Lex) (CD15) and Lewis y (Ley) antigenic epitopes involved in cell adhesion and differentiation (By similarity) (PubMed:12626397, PubMed:15121843, PubMed:16973732, PubMed:22645129, PubMed:9756916). Generates Lex epitopes in the brain, presumably playing a role in the maintenance of neuronal stemness and neurite outgrowth in progenitor neural cells (By similarity) (PubMed:16973732, PubMed:22645129). Fucosylates the internal type 2 LacNAc unit of the polylactosamine chain to form VIM-2 antigen that serves as recognition epitope for SELE (By similarity). Can also modify milk oligosaccharides in particular type 2 tetrasaccharide LNnT (By similarity) (PubMed:9756916).
  Evidence for the pathway: experimental (PMID:12626397, PMID:16973732)
Member: Beta-1,3-galactosyl-O-glycosyl-glycoprotein beta-1,6-N-acetylglucosaminyltransferase, gene Gcnt1, UniProt Q09324, EC 2.4.1.102
  a 3-O-[beta-D-galactosyl-(1->3)-N-acetyl-alpha-D-galactosaminyl]-L-seryl-[protein] + UDP-N-acetyl-alpha-D-glucosamine => 3-O-{beta-D-galactosyl-(1->3)-[N-acetyl-beta-D-glucosaminyl-(1->6)]-N-acetyl-alpha-D-galactosaminyl}-L-seryl-[protein] + UDP + H(+) [RHEA:56212] PMID:22056345, PMID:12954635, PMID:9881978
  a 3-O-[beta-D-galactosyl-(1->3)-N-acetyl-alpha-D-galactosaminyl]-L-threonyl-[protein] + UDP-N-acetyl-alpha-D-glucosamine => a 3-O-{beta-D-galactosyl-(1->3)-[N-acetyl-beta-D-glucosaminyl-(1->6)]-N-acetyl-alpha-D-galactosaminyl}-L-threonyl-[protein] + UDP + H(+) [RHEA:56216] PMID:22056345, PMID:12954635, PMID:9881978
  a globoside GalGb4Cer + UDP-N-acetyl-alpha-D-glucosamine => a globoside GlcNAc-(beta1->6)-GalGb4Cer + UDP + H(+) [RHEA:56900] PMID:7983056
  a ganglioside GA1 + UDP-N-acetyl-alpha-D-glucosamine => a ganglioside beta-D-GlcNAc-(1->6)-GA1 + UDP + H(+) [RHEA:69691] PMID:7983056
  Regulation: Inactivated by thiol-reactive agents. Inhibited by free UDP.
  Location: Golgi apparatus membrane; Single-pass type II membrane protein
  Evidence for the pathway: experimental (PMID:7983056)
Member: CMP-N-acetylneuraminate-beta-galactosamide-alpha-2,3-sialyltransferase 1, gene St3gal1, UniProt P54751, EC 2.4.3.4, 2.4.3.2
  a beta-D-galactosyl-(1->3)-N-acetyl-alpha-D-galactosaminyl derivative + CMP-N-acetyl-beta-neuraminate => an N-acetyl-alpha-neuraminyl-(2->3)-beta-D-galactosyl-(1->3)-N-acetyl-alpha-D-galactosaminyl derivative + CMP + H(+) [RHEA:21616] PMID:10755614, PMID:8144500, PMID:8375377
  a ganglioside GM1 (d18:1(4E)) + CMP-N-acetyl-beta-neuraminate => a ganglioside GD1a (d18:1(4E)) + CMP + H(+) [RHEA:18021] PMID:8144500, PMID:8375377
  ganglioside GM1 (d18:1(4E)/18:0) + CMP-N-acetyl-beta-neuraminate => ganglioside GD1a (18:1(4E)/18:0) + CMP + H(+) [RHEA:48248] PMID:8144500, PMID:8375377
  a ganglioside GA1 + CMP-N-acetyl-beta-neuraminate => a ganglioside GM1b + CMP + H(+) [RHEA:48244] PMID:8144500, PMID:8375377, PMID:9184827
  a ganglioside GA1 (d18:1(4E)) + CMP-N-acetyl-beta-neuraminate => a ganglioside GM1b (d18:1(4E)) + CMP + H(+) [RHEA:47560]
  a ganglioside GD1b + CMP-N-acetyl-beta-neuraminate => a ganglioside GT1b + CMP + H(+) [RHEA:48240] PMID:8144500, PMID:8375377
  a 3-O-[beta-D-galactosyl-(1->3)-N-acetyl-alpha-D-galactosaminyl]-L-threonyl-[protein] + CMP-N-acetyl-beta-neuraminate => a 3-O-[N-acetyl-alpha-neuraminyl-(2->3)-beta-D-galactosyl-(1->3)-N-acetyl-alpha-D-galactosaminyl]-L-threonyl-[protein] + CMP + H(+) [RHEA:56208]
  a 3-O-[beta-D-galactosyl-(1->3)-N-acetyl-alpha-D-galactosaminyl]-L-seryl-[protein] + CMP-N-acetyl-beta-neuraminate => a 3-O-[N-acetyl-alpha-neuraminyl-(2->3)-beta-D-galactosyl-(1->3)-N-acetyl-alpha-D-galactosaminyl]-L-seryl-[protein] + CMP + H(+) [RHEA:56204]
  Location: Golgi apparatus, Golgi stack membrane; Single-pass type II membrane protein. Golgi apparatus, trans-Golgi network membrane; Single-pass type II membrane protein. Secreted
  Evidence for the pathway: curator inference (PMID:8375377)
Member: CMP-N-acetylneuraminate-beta-galactosamide-alpha-2,3-sialyltransferase 2, gene St3gal2, UniProt Q11204, EC 2.4.3.4, 2.4.3.2
  a beta-D-galactosyl-(1->3)-N-acetyl-alpha-D-galactosaminyl derivative + CMP-N-acetyl-beta-neuraminate => an N-acetyl-alpha-neuraminyl-(2->3)-beta-D-galactosyl-(1->3)-N-acetyl-alpha-D-galactosaminyl derivative + CMP + H(+) [RHEA:21616] PMID:8144500, PMID:9184827
  a ganglioside GM1 (d18:1(4E)) + CMP-N-acetyl-beta-neuraminate => a ganglioside GD1a (d18:1(4E)) + CMP + H(+) [RHEA:18021] PMID:8144500
  ganglioside GM1 (d18:1(4E)/18:0) + CMP-N-acetyl-beta-neuraminate => ganglioside GD1a (18:1(4E)/18:0) + CMP + H(+) [RHEA:48248] PMID:8144500
  a ganglioside GA1 + CMP-N-acetyl-beta-neuraminate => a ganglioside GM1b + CMP + H(+) [RHEA:48244] PMID:8144500, PMID:9184827
  a ganglioside GA1 (d18:1(4E)) + CMP-N-acetyl-beta-neuraminate => a ganglioside GM1b (d18:1(4E)) + CMP + H(+) [RHEA:47560] PMID:8144500
  a ganglioside GD1b + CMP-N-acetyl-beta-neuraminate => a ganglioside GT1b + CMP + H(+) [RHEA:48240] PMID:8144500
  a ganglioside GD1b (d18:1(4E)) + CMP-N-acetyl-beta-neuraminate => a ganglioside GT1b (d18:1(4E)) + CMP + H(+) [RHEA:47572] PMID:8144500
  a globoside GalGb4Cer + CMP-N-acetyl-beta-neuraminate => a globoside MSGG + CMP + H(+) [RHEA:65372]
  Location: Golgi apparatus, Golgi stack membrane; Single-pass type II membrane protein. Secreted
  Evidence for the pathway: curator inference (PMID:22735313, PMID:8144500)
Member: Alpha-N-acetylgalactosaminide alpha-2,6-sialyltransferase 3, gene St6galnac3, UniProt Q9WUV2, EC 2.4.3.7
  an alpha-Neu5Ac-(2->3)-beta-D-Gal-(1->3)-D-GlcNAc derivative + CMP-N-acetyl-beta-neuraminate => an alpha-Neu5Ac-(2->3)-beta-D-Gal-(1->3)-[alpha-Neu5Ac-(2->6)]-D-GlcNAc derivative + CMP + H(+) [RHEA:53896] PMID:10207017
  a ganglioside GM1b (d18:1(4E)) + CMP-N-acetyl-beta-neuraminate => a ganglioside GD1alpha (d18:1(4E)) + CMP + H(+) [RHEA:41968] PMID:10207017, PMID:10601645
  a globoside MSGG + CMP-N-acetyl-beta-neuraminate => a globoside DSGG + CMP + H(+) [RHEA:56088]
  3-O-[alpha-Neu5Ac-(2->3)-beta-D-Gal-(1->3)-alpha-D-GalNAc]-L-Ser-[protein] + CMP-N-acetyl-beta-neuraminate => a 3-O-{alpha-Neu5Ac-(2->3)-beta-D-Gal-(1->3)-[alpha-Neu5Ac-(2->6)]-alpha-D-GalNAc}-L-seryl-[protein] + CMP + H(+) [RHEA:65280] PMID:10207017
  3-O-[alpha-Neu5Ac-(2->3)-beta-D-Gal-(1->3)-alpha-D-GalNAc]-L-Thr-[protein] + CMP-N-acetyl-beta-neuraminate => a 3-O-{alpha-Neu5Ac-(2->3)-beta-D-Gal-(1->3)-[alpha-Neu5Ac-(2->6)]-alpha-D-GalNAc}-L-threonyl-[protein] + CMP + H(+) [RHEA:65284] PMID:10207017
  Location: Golgi apparatus membrane; Single-pass type II membrane protein
  Evidence for the pathway: curator inference (PMID:10207017, PMID:10601645)
Member: Alpha-N-acetyl-neuraminyl-2,3-beta-galactosyl-1,3-N-acetyl-galactosaminide alpha-2,6-sialyltransferase, gene St6galnac4, UniProt Q9R2B6, EC 2.4.3.7
  an alpha-Neu5Ac-(2->3)-beta-D-Gal-(1->3)-D-GlcNAc derivative + CMP-N-acetyl-beta-neuraminate => an alpha-Neu5Ac-(2->3)-beta-D-Gal-(1->3)-[alpha-Neu5Ac-(2->6)]-D-GlcNAc derivative + CMP + H(+) [RHEA:53896] PMID:10207017, PMID:10601645
  N-acetyl-alpha-neuraminosyl-(2->3)-beta-D-galactosyl-(1->3)-N-acetyl-D-galactosamine + CMP-N-acetyl-beta-neuraminate => N-acetyl-alpha-neuraminosyl-(2->3)-beta-D-galactosyl-(1->3)-[N-acetyl-alpha-neuraminosyl-(2->6)]-N-acetyl-D-galactosamine + CMP + H(+) [RHEA:65288] PMID:10207017
  a ganglioside GM1b (d18:1(4E)) + CMP-N-acetyl-beta-neuraminate => a ganglioside GD1alpha (d18:1(4E)) + CMP + H(+) [RHEA:41968] PMID:10207017, PMID:10601645
  3-O-[alpha-Neu5Ac-(2->3)-beta-D-Gal-(1->3)-alpha-D-GalNAc]-L-Ser-[protein] + CMP-N-acetyl-beta-neuraminate => a 3-O-{alpha-Neu5Ac-(2->3)-beta-D-Gal-(1->3)-[alpha-Neu5Ac-(2->6)]-alpha-D-GalNAc}-L-seryl-[protein] + CMP + H(+) [RHEA:65280] PMID:10207017
  3-O-[alpha-Neu5Ac-(2->3)-beta-D-Gal-(1->3)-alpha-D-GalNAc]-L-Thr-[protein] + CMP-N-acetyl-beta-neuraminate => a 3-O-{alpha-Neu5Ac-(2->3)-beta-D-Gal-(1->3)-[alpha-Neu5Ac-(2->6)]-alpha-D-GalNAc}-L-threonyl-[protein] + CMP + H(+) [RHEA:65284] PMID:10207017
  Location: Golgi apparatus membrane; Single-pass type II membrane protein
  Function: Transfers the sialyl group (N-acetyl-alpha-neuraminyl or NeuAc) from CMP-NeuAc to the GalNAc residue on the NeuAc-alpha-2,3-Gal-beta-1,3-GalNAc sequence of glycoproteins and glycolipids forming an alpha-2,6-linkage. Produces branched type disialyl structures by transfer of a sialyl group onto a GalNAc residue inside the backbone core chains (PubMed:10207017, PubMed:10601645). Prefers O-glycans to glycoproteins or glycolipids (PubMed:10207017).
  Evidence for the pathway: curator inference (PMID:10207017, PMID:10601645)
Member: Alpha-N-acetylgalactosaminide alpha-2,6-sialyltransferase 5, gene St6galnac5, UniProt Q9QYJ1, EC 2.4.99.-
  a ganglioside GM1b (d18:1(4E)) + CMP-N-acetyl-beta-neuraminate => a ganglioside GD1alpha (d18:1(4E)) + CMP + H(+) [RHEA:41968] PMID:10521438, PMID:10601645
  N-acetyl-alpha-neuraminosyl-(2->3)-beta-D-galactosyl-(1->3)-N-acetyl-beta-D-glucosaminyl-(1->3)-beta-D-galactosyl-(1->4)-beta-D-glucosyl-(1<->1')-N-acyl-sphing-4-enine + CMP-N-acetyl-beta-neuraminate => N-acetyl-alpha-neuraminosyl-(2->3)-beta-D-galactosyl-(1->3)-[N-acetyl-alpha-neuraminosyl-(2->6)]-N-acetyl-beta-D-glucosaminyl-(1->3)-beta-D-galactosyl-(1->4)-beta-D-glucosyl-(1<->1')-N-acyl-sphing-4-enine + CMP + H(+) [RHEA:47884]
  Location: Golgi apparatus membrane; Single-pass type II membrane protein
  Evidence for the pathway: curator inference (PMID:10521438, PMID:10601645)

Pathway: Glycolipid biosynthesis in Mus musculus (Mouse).
